Metabolic pathways unique among metazoans and found in corals
Probing a Coral Genome for Components of the Photoprotective Scytonemin Biosynthetic Pathway and the 2-Aminoethylphosphonate Pathway . Eiichi Shoguchi, et al. Mar Drugs. 2013 Feb;11(2):559-570. PMC3640398, F2

Metabolic pathways unique among metazoans and found in corals. The 2-aminoethylphosphonate (AEP) biosynthetic pathway was first discovered in Tetrahymena pyriformis. Phosphoenolpyruvate decarboxylase, shown in , is uncommon in metazoans. Homologs of the other two enzyme genes involved, indicated by asterisks, are also found in coral; see for details.

Text mining of the figure suggests these Homo sapiens genes: PAEP, PREP, PTPN22, PALD1, LGMN
